Reaction: ATP + D-Alanine + D-2-Hydroxyvalerate <-> ADP + Phosphate + D-Alanyl-D-2-hydroxyvalerate (SABIO-RK)

Enterococcus faecalis: D-alanine---D-alanine ligase (EC 6.3.2.4), vanB (Q06893). Source: Purification and characterization of the VanB ligase associated with type B vancomycin resistance in Enterococcus faecalis V583 (PMID 7957913).
  - D-2-Hydroxyvalerate + D-Alanine + ATP => Phosphate + D-Alanyl-D-2-hydroxyvalerate + ADP; recombinant; pH 7.8; concentration(D-Alanine) 0.0004 to 0.004 M, Km(D-2-Hydroxyvalerate) 0.0083 ± 0.00026 M, concentration(ATP) 0.01 M, kcat/Km(D-2-Hydroxyvalerate) 50.2 ± 5.3 M^-1 s^-1, kcat 0.4167 ± 0.04167 s^-1